lncRNA: CADM1-AS1 (CADM1 antisense RNA 1)
Species: Homo sapiens
Database: OmniPath curated lncRNA targets

Targets, direction not stated (1):
- CADM1 (cell adhesion molecule 1): ncRDeathDB; PMID 25031695
